13-methylarachidonic acid
Equus caballus, Comparative Toxicogenomics Database, MeSH C000598216

Interactions in context:
- MB protein modified form results in increased oxidation of 13-methylarachidonic acid (PMID 2498331)
